# LPS-assembly protein LptD (gene LPTD, UniProt Q5PDE5, HMDBP13810)

Organism: Salmonella enterica subsp. enterica serovar Paratyphi A str. ATCC 9150
Specific function: Together with LptE, is involved in the assembly of lipopolysaccharide (LPS) at the surface of the outer membrane.
Domains: LptD (PF04453), LptD_N (PF03968)

## Associated metabolites
Lipopolysaccharide

## Gene Ontology
Biological process: Gram-negative-bacterium-type cell outer membrane assembly; lipopolysaccharide transport; response to organic substance
Cellular component: cell outer membrane

## References
PMID 15531882